Type: synthetic organic

Targets:
1. Plasmodium falciparum V-type proton ATPase subunit D (pIC50 7.8; plasmodium falciparum k1; SYBR Green assay; PMID 25823686)
2. Plasmodium falciparum V-type proton ATPase subunit D (pIC50 8.1; plasmodium falciparum nf54; SYBR Green assay; PMID 25823686)

Ligand: sutidiazine